Curated chemical-gene interactions, Comparative Toxicogenomics Database (part 3 of 3)
Organism: Mus musculus

- PRKD1 protein promotes the reaction [[Tetradecanoylphorbol Acetate results in increased expression of and results in increased phosphorylation of STAR protein] which results in increased abundance of the compound] (PMID 21047949)
- Estrogens inhibits the reaction [the compound results in increased expression of PRSS28 protein] (PMID 15349836)
- Estrogens inhibits the reaction [the compound results in increased expression of PRSS29 protein] (PMID 15349836)
- the compound inhibits the reaction [PSEN1 gene mutant form results in decreased metabolism of the compound metabolite] (PMID 17988898)
- PSEN1 gene mutant form results in decreased metabolism of the compound metabolite (PMID 17988898)
- [Estradiol co-treated with the compound] results in decreased expression of PSMD5 mRNA (PMID 19693291)
- [Estradiol co-treated with the compound] results in increased expression of PTCH1 mRNA (PMID 22958837)
- [Estradiol co-treated with the compound co-treated with Corn Oil] results in increased expression of PTGS2 mRNA (PMID 32186404)
- [Estradiol co-treated with the compound] results in increased expression of RAB43 mRNA (PMID 18556351)
- Lithium Chloride inhibits the reaction [the compound inhibits the reaction [Estradiol results in increased phosphorylation of RB1 protein]] (PMID 15845746)
- the compound inhibits the reaction [Estradiol results in increased phosphorylation of RB1 protein] (PMID 15845746)
- [Estradiol co-treated with the compound] results in increased expression of RBP1 mRNA (PMID 18556351)
- [the compound co-treated with Estrogens] results in increased expression of RBP1 mRNA (PMID 18562952)
- Mifepristone inhibits the reaction [the compound results in decreased expression of RBP4 mRNA] (PMID 27264040, 31566189)
- [Estradiol co-treated with the compound] results in decreased expression of RDH16 mRNA (PMID 19693291)
- RELA affects the reaction [[monobutyl phthalate co-treated with Colforsin] results in increased secretion of the compound] (PMID 26745512)
- 2-(4-morpholinyl)-8-phenyl-4H-1-benzopyran-4-one inhibits the reaction [the compound results in increased expression of RRM2 mRNA] (PMID 22403396)
- 5-(4-ethylbenzylidene)-2-thioxothiazolidin-4-one inhibits the reaction [the compound results in increased expression of RRM2 mRNA] (PMID 22403396)
- 5-(4-ethylbenzylidene)-2-thioxothiazolidin-4-one inhibits the reaction [the compound results in increased expression of RRM2 protein] (PMID 22403396)
- 5-(4-ethylbenzylidene)-2-thioxothiazolidin-4-one promotes the reaction [7-hydroxystaurosporine inhibits the reaction [the compound results in increased expression of RRM2 mRNA]] (PMID 22403396)
- 7-hydroxystaurosporine inhibits the reaction [the compound results in increased expression of RRM2 mRNA] (PMID 22403396)
- 7-hydroxystaurosporine inhibits the reaction [the compound results in increased expression of RRM2 protein] (PMID 22403396)
- 7-hydroxystaurosporine promotes the reaction [Mifepristone inhibits the reaction [the compound results in increased expression of RRM2 protein]] (PMID 22403396)
- Cycloheximide inhibits the reaction [the compound results in increased expression of RRM2 mRNA] (PMID 22403396)
- Estrogens inhibits the reaction [the compound results in increased expression of RRM2 mRNA] (PMID 22403396)
- Mifepristone inhibits the reaction [the compound results in increased expression of RRM2 mRNA] (PMID 22403396)
- Mifepristone inhibits the reaction [the compound results in increased expression of RRM2 protein] (PMID 22403396)
- Mifepristone inhibits the reaction [the compound results in decreased expression of RYR2 mRNA] (PMID 27264040, 31566189)
- Fulvestrant inhibits the reaction [the compound results in increased expression of S100G mRNA] (PMID 15509668)
- Mifepristone inhibits the reaction [the compound results in decreased expression of S100G mRNA] (PMID 27264040)
- [Chloroquine co-treated with Lovastatin] inhibits the reaction [SCARB1 protein results in increased abundance of the compound] (PMID 20404351)
- SCARB1 protein results in increased abundance of the compound (PMID 20404351)
- 1,4-bis(2-(3,5-dichloropyridyloxy))benzene inhibits the reaction [[the compound co-treated with Estradiol] results in increased expression of SCD1 mRNA] (PMID 21768169)
- [the compound co-treated with Estradiol] results in increased expression of SCD1 mRNA (PMID 21768169)
- [Estradiol co-treated with the compound] results in increased expression of SFN mRNA (PMID 18556351)
- [the compound co-treated with Estradiol] results in decreased expression of SLC24A3 mRNA (PMID 19464262)
- [Estradiol co-treated with the compound] results in decreased expression of SLC27A2 mRNA (PMID 19693291)
- Estradiol inhibits the reaction [the compound results in increased expression of and results in increased localization of SLC2A1 protein] (PMID 18948400)
- Estradiol inhibits the reaction [the compound results in increased expression of SLC2A1 protein] (PMID 18948400)
- Mifepristone inhibits the reaction [the compound results in increased expression of SLC2A1 protein] (PMID 18948400)
- the compound results in increased expression of and results in increased localization of SLC2A1 protein (PMID 18948400)
- [the compound results in increased expression of SLC2A1 protein] which results in increased uptake of Glucose (PMID 18948400)
- [Estradiol co-treated with the compound] results in increased expression of SLC38A2 mRNA (PMID 18556351)
- the compound promotes the reaction [lipopolysaccharide, E. coli O26-B6 results in increased expression of SOCS1 mRNA] (PMID 22546503)
- the compound promotes the reaction [Poly I-C results in increased expression of SOCS1 mRNA] (PMID 22546503)
- SOD1 protein results in increased abundance of the compound (PMID 21900685)
- Estradiol inhibits the reaction [the compound results in decreased expression of SOD2 mRNA] (PMID 16195479)
- Estradiol inhibits the reaction [the compound results in decreased expression of SOD3 mRNA] (PMID 16195479)
- [Estradiol co-treated with the compound] results in decreased expression of SPARC mRNA (PMID 19693291)
- [Estradiol co-treated with the compound] results in increased expression of SPATS2L mRNA (PMID 18556351)
- [the compound co-treated with bazedoxifene] results in increased expression of SPINK1 mRNA (PMID 18367319)
- [the compound co-treated with Estradiol] results in increased expression of SPINK1 mRNA (PMID 18367319)
- [the compound co-treated with Lasofoxifene] results in increased expression of SPINK1 mRNA (PMID 18367319)
- [the compound co-treated with Raloxifene Hydrochloride] results in increased expression of SPINK1 mRNA (PMID 18367319)
- the compound inhibits the reaction [bisphenol A results in increased expression of SPRR2A mRNA] (PMID 20438831)
- the compound inhibits the reaction [Estradiol results in increased expression of SPRR2A mRNA] (PMID 20438831)
- the compound inhibits the reaction [bisphenol A results in increased expression of SPRR2B mRNA] (PMID 20438831)
- the compound inhibits the reaction [Estradiol results in increased expression of SPRR2B mRNA] (PMID 20438831)
- the compound inhibits the reaction [bisphenol A results in increased expression of SPRR2E mRNA] (PMID 20438831)
- the compound inhibits the reaction [Estradiol results in increased expression of SPRR2E mRNA] (PMID 20438831)
- SRD5A1 protein affects the metabolism of the compound (PMID 15555913)
- 1,4-bis(2-(3,5-dichloropyridyloxy))benzene inhibits the reaction [[the compound co-treated with Estradiol] results in increased expression of SREBF1 mRNA] (PMID 21768169)
- [the compound co-treated with Estradiol] results in increased expression of SREBF1 mRNA (PMID 21768169)
- Bucladesine promotes the reaction [LG 100268 promotes the reaction [[T0901317 results in increased expression of STAR mRNA] which results in increased abundance of the compound]] (PMID 23362264)
- Bucladesine promotes the reaction [LG 100268 promotes the reaction [[T0901317 results in increased expression of STAR protein] which results in increased abundance of the compound]] (PMID 23362264)
- Bucladesine promotes the reaction [T0901317 promotes the reaction [[LG 100268 results in increased expression of STAR mRNA] which results in increased abundance of the compound]] (PMID 23362264)
- Bucladesine promotes the reaction [T0901317 promotes the reaction [[LG 100268 results in increased expression of STAR protein] which results in increased abundance of the compound]] (PMID 23362264)
- [Bucladesine results in increased expression of and results in increased phosphorylation of STAR protein] which results in increased abundance of the compound (PMID 19282384)
- [Bucladesine results in increased expression of STAR protein] which results in increased abundance of the compound (PMID 18787026, 19282384)
- LG 100268 promotes the reaction [[T0901317 results in increased expression of STAR mRNA] which results in increased abundance of the compound] (PMID 23362264)
- [LG 100268 results in increased expression of STAR mRNA] which results in increased abundance of the compound (PMID 23362264)
- [LG 100268 results in increased expression of STAR protein] which results in increased abundance of the compound (PMID 23362264)
- [[T0901317 co-treated with LG 100268] promotes the reaction [Bucladesine results in increased phosphorylation of STAR protein]] which results in increased abundance of the compound (PMID 23362264)
- T0901317 promotes the reaction [[LG 100268 results in increased expression of STAR mRNA] which results in increased abundance of the compound] (PMID 23362264)
- [T0901317 results in increased expression of STAR mRNA] which results in increased abundance of the compound (PMID 23362264)
- [T0901317 results in increased expression of STAR protein] which results in increased abundance of the compound (PMID 23362264)
- Tetradecanoylphorbol Acetate promotes the reaction [[Bucladesine results in increased expression of and results in increased phosphorylation of STAR protein] which results in increased abundance of the compound] (PMID 19282384)
- [Tetradecanoylphorbol Acetate results in increased expression of and results in increased phosphorylation of STAR protein] which results in increased abundance of the compound (PMID 21047949)
- [Tetradecanoylphorbol Acetate results in increased expression of STAR protein] which results in increased abundance of the compound (PMID 18787026, 19282384)
- [Estradiol co-treated with the compound] results in increased expression of STAT5A protein (PMID 17884938)
- STAT5A protein affects the abundance of the compound (PMID 15471942)
- STAT5B protein affects the abundance of the compound (PMID 15471942)
- [Estradiol co-treated with the compound] results in increased expression of TAF9 mRNA (PMID 18556351)
- Mifepristone inhibits the reaction [the compound results in decreased expression of TBX20 mRNA] (PMID 31566189)
- [Estradiol co-treated with the compound] results in increased expression of TFRC mRNA (PMID 18556351)
- [the compound co-treated with Estrogens] results in increased expression of TGFB1 mRNA (PMID 18562952)
- the compound inhibits the reaction [Ozone results in increased expression of TGFB1 protein] (PMID 28279894)
- [Estradiol co-treated with the compound] results in increased expression of TMEM64 mRNA (PMID 18556351)
- Mifepristone inhibits the reaction [the compound promotes the reaction [Halothane results in increased expression of TNF mRNA]] (PMID 21501669)
- the compound inhibits the reaction [Lipopolysaccharides results in increased expression of TNF protein] (PMID 11063824)
- the compound promotes the reaction [Halothane results in increased expression of TNF mRNA] (PMID 21501669)
- bisphenol A promotes the reaction [the compound results in increased expression of TNFSF11 mRNA] (PMID 21903720)
- Mifepristone inhibits the reaction [the compound results in decreased expression of TNNI3 mRNA] (PMID 31566189)
- [the compound co-treated with Estrogens] results in increased expression of TRP53 mRNA (PMID 18562952)
- TRP53 protein results in increased susceptibility to the compound (PMID 11053243)
- Mifepristone inhibits the reaction [the compound results in decreased expression of TRPV2 mRNA] (PMID 27264040, 31566189)
- Mifepristone inhibits the reaction [the compound results in decreased expression of TRPV2 protein] (PMID 27264040, 31566189)
- [Estradiol co-treated with the compound] results in increased expression of TTPA mRNA (PMID 19693291)
- [Estradiol co-treated with the compound] results in increased expression of UBALD2 mRNA (PMID 18556351)
- [Estradiol co-treated with the compound] results in decreased expression of VEGFA mRNA (PMID 19693291)
- [Estradiol co-treated with the compound] results in increased expression of VEGFA mRNA (PMID 19693291)
- VIM affects the reaction [[monobutyl phthalate co-treated with Colforsin] results in increased secretion of the compound] (PMID 26745512)
- VIM protein results in increased secretion of the compound (PMID 26745512)
- bisphenol A promotes the reaction [the compound results in increased expression of WNT4 mRNA] (PMID 21903720)
- WNT4 protein affects the abundance of the compound (PMID 20371632)
- [Estradiol co-treated with the compound] results in increased expression of WWC1 mRNA (PMID 18556351)

Effects on cell and tissue processes:
- the compound results in decreased apoptotic process, in Uterus, Epithelial Cells (PMID 8338788)
- the compound results in decreased cardiac muscle cell differentiation, in Embryonic Stem Cells (PMID 27264040)
- Mifepristone inhibits the reaction [[the compound affects cellular calcium ion homeostasis] which results in decreased abundance of Calcium], in Myocytes, Cardiac, Cells, Cultured (PMID 31566189)
- the compound affects cellular calcium ion homeostasis, in Myocytes, Cardiac, Cells, Cultured (PMID 31566189)
- [the compound affects cellular calcium ion homeostasis] which results in decreased abundance of Calcium, in Myocytes, Cardiac, Cells, Cultured (PMID 31566189)
- [Estradiol co-treated with the compound co-treated with Corn Oil] results in increased decidualization, in Uterus (PMID 32186404)
- [Estradiol co-treated with the compound] results in increased decidualization, in Endometrium, Stromal Cells, Cells, Cultured (PMID 37011868)
- Genistein inhibits the reaction [[Estradiol co-treated with the compound co-treated with Corn Oil] results in increased decidualization], in Uterus (PMID 32186404)
- Acetylcysteine inhibits the reaction [Paraquat inhibits the reaction [the compound inhibits the reaction [FKBP4 protein affects embryo implantation]]] (PMID 20713718)
- alpha-Tocopherol inhibits the reaction [Paraquat inhibits the reaction [the compound inhibits the reaction [FKBP4 protein affects embryo implantation]]] (PMID 20713718)
- Paraquat inhibits the reaction [the compound inhibits the reaction [FKBP4 protein affects embryo implantation]] (PMID 20713718)
- the compound inhibits the reaction [FKBP4 protein affects embryo implantation] (PMID 20713718)
- the compound results in decreased heart contraction, in Myocytes, Cardiac, Cells, Cultured (PMID 31566189)
- [[Benzo(a)pyrene co-treated with 4-(N-methyl-N-nitrosamino)-1-(3-pyridyl)-1-butanone] affects metabolic process] which affects the abundance of the compound, in Feces (PMID 33939976)
- the compound inhibits the reaction [Ozone results in increased neutrophil extravasation], in Lung (PMID 28279894)
- Matrines inhibits the reaction [the compound results in increased positive regulation of acrosome reaction], in Spermatozoa (PMID 26867864)
- the compound results in increased positive regulation of acrosome reaction, in Spermatozoa (PMID 26867864)
- ESR1 protein promotes the reaction [the compound inhibits the reaction [Estradiol results in increased positive regulation of cell population proliferation]], in Uterus, Epithelial Cells (PMID 25210133)
- the compound inhibits the reaction [Estradiol results in increased positive regulation of cell population proliferation], in Uterus, Epithelial Cells (PMID 25210133)
- ESR1 protein promotes the reaction [[the compound co-treated with Estradiol] results in increased positive regulation of organ growth], in Uterus (PMID 25210133)
- [the compound co-treated with Estradiol] results in increased positive regulation of organ growth, in Uterus (PMID 25210133)
- [8-Bromo Cyclic Adenosine Monophosphate results in increased positive regulation of steroid biosynthetic process] which results in increased chemical synthesis of the compound, in Leydig Cells, Cell Line (PMID 29560447)
- [Colforsin results in increased positive regulation of steroid biosynthetic process] which results in increased chemical synthesis of the compound, in Leydig Cells, Cell Line (PMID 29560447)
- [gamma-Aminobutyric Acid affects progesterone biosynthetic process] which results in decreased abundance of the compound, in Serum (PMID 32048404)
- [Acetaminophen affects progesterone metabolic process] which results in decreased abundance of the compound, in Serum (PMID 39032760)
- [Acrylamide affects progesterone metabolic process] which results in decreased abundance of the compound, in Serum (PMID 34906654)
- [Alginic Acid affects progesterone metabolic process] which results in decreased abundance of the compound, in Serum (PMID 35066102)
- [bisphenol A affects progesterone metabolic process] which results in decreased abundance of the compound, in Serum (PMID 32407858)
- [CGA protein affects progesterone metabolic process] which results in increased abundance of the compound, in Leydig Cells, Cell Line, Tumor (PMID 20463053)
- [Chlorpyrifos affects progesterone metabolic process] which results in decreased abundance of the compound, in Serum (PMID 32440878)
- CNR1 protein affects the reaction [[lipopolysaccharide, E coli O55-B5 affects progesterone metabolic process] which results in decreased abundance of the compound], in Serum (PMID 27470501)
- [cyanoginosin LR affects progesterone metabolic process] which results in decreased abundance of the compound, in Serum (PMID 36206955)
- [cypermethrin affects progesterone metabolic process] which results in decreased abundance of the compound, in Serum (PMID 36116546)
- [[Diethylhexyl Phthalate co-treated with diethyl phthalate co-treated with Dibutyl Phthalate co-treated with butylbenzyl phthalate co-treated with diisononyl phthalate co-treated with diisobutyl phthalate] affects progesterone metabolic process] which results in decreased abundance of the compound, in Serum (PMID 34597818)
- [Endosulfan affects progesterone metabolic process] which results in increased abundance of the compound, in Serum (PMID 30502743)
- [endosulfan sulfate affects progesterone metabolic process] which results in increased abundance of the compound, in Serum (PMID 30502743)
- [Equol affects progesterone metabolic process] which results in decreased abundance of the compound, in Ovarian Follicle (PMID 26876617)
- [Glyphosate affects progesterone metabolic process] which results in decreased abundance of the compound, in Serum (PMID 30245445)
- [GW 4064 affects progesterone metabolic process] which results in decreased abundance of the compound, in Blood (PMID 27609522)
- [Letrozole affects progesterone metabolic process] which results in increased abundance of the compound, in Astrocytes, Cells, Cultured (PMID 37254606)
- [[Letrozole co-treated with tris(2,3-dibromopropyl)isocyanurate] affects progesterone metabolic process] which results in increased abundance of the compound, in Astrocytes, Cells, Cultured (PMID 37254606)
- [lipopolysaccharide, E coli O55-B5 affects progesterone metabolic process] which results in decreased abundance of the compound, in Serum (PMID 27470501)
- mono-(2-ethylhexyl)phthalate inhibits the reaction [[CGA protein affects progesterone metabolic process] which results in increased abundance of the compound], in Leydig Cells, Cell Line, Tumor (PMID 20463053)
- [tris(2,3-dibromopropyl)isocyanurate affects progesterone metabolic process] which results in increased abundance of the compound, in Astrocytes, Cells, Cultured (PMID 37254606)
- [2,5-hexanedione affects progesterone secretion] which results in increased secretion of the compound, in Ovarian Follicle (PMID 33197454)
- [Alginic Acid affects progesterone secretion] which results in decreased secretion of the compound, in Granulosa Cells, Cells, Cultured (PMID 35066102)
- [Diethylhexyl Phthalate affects progesterone secretion] which results in decreased secretion of the compound, in Serum (PMID 25888850)
- [diethyl phthalate co-treated with Diethylhexyl Phthalate co-treated with Dibutyl Phthalate co-treated with diisononyl phthalate co-treated with diisobutyl phthalate co-treated with butylbenzyl phthalate] affects the reaction [[CGA protein affects progesterone secretion] which affects the secretion of the compound], in Ovarian Follicle (PMID 33316053)
- [Iodoacetic Acid results in increased progesterone secretion] which results in increased secretion of the compound, in Ovarian Follicle (PMID 31693920)
- [Letrozole affects progesterone secretion] which results in increased secretion of the compound, in Astrocytes, Cells, Cultured, Extracellular Space (PMID 37254606)
- [[Letrozole co-treated with tris(2,3-dibromopropyl)isocyanurate] affects progesterone secretion] which results in increased secretion of the compound, in Astrocytes, Cells, Cultured, Extracellular Space (PMID 37254606)
- [[monobutyl phthalate co-treated with CGA protein] results in increased progesterone secretion] which results in increased secretion of the compound, in Leydig Cells, Cell Line, Tumor (PMID 23889939)
- [[monoethyl phthalate co-treated with mono-(2-ethylhexyl)phthalate co-treated with mono-isobutyl phthalate co-treated with monoisononylphthalate co-treated with mono-benzyl phthalate] results in increased progesterone secretion] which results in increased secretion of the compound, in Ovarian Follicle (PMID 31884101)
- [[perfluorooctane sulfonic acid co-treated with perfluorooctanoic acid co-treated with perfluorohexanesulfonic acid co-treated with perfluorodecanoic acid co-treated with perfluoro-n-heptanoic acid co-treated with perfluoroundecanoic acid co-treated with perfluoro-n-nonanoic acid] affects progesterone secretion] which results in decreased secretion of the compound, in Granulosa Cells, Cells, Cultured, Extracellular Fluid (PMID 39933620)
- [perfluorooctanoic acid results in decreased progesterone secretion] which results in decreased secretion of the compound, in Serum (PMID 35104888)
- [tri-(2-chloroisopropyl)phosphate affects progesterone secretion] which results in decreased secretion of the compound, in Leydig Cells, Cell Line, Tumor (PMID 36115506)
- [tris(1,3-dichloro-2-propyl)phosphate affects progesterone secretion] which results in decreased secretion of the compound, in Leydig Cells, Cell Line, Tumor (PMID 36115506)
- [tris(2,3-dibromopropyl)isocyanurate affects progesterone secretion] which results in increased secretion of the compound, in Astrocytes, Cells, Cultured, Extracellular Space (PMID 37254606)
- Mifepristone inhibits the reaction [the compound affects regulation of cytosolic calcium ion concentration], in Embryonic Stem Cells (PMID 27264040)
- the compound affects regulation of cytosolic calcium ion concentration, in Embryonic Stem Cells (PMID 27264040)
- the compound affects the reaction [Butyric Acid affects regulation of female receptivity] (PMID 21652725)
- [Iodoacetic Acid affects steroid hormone secretion] which results in increased secretion of the compound, in Ovarian Follicle (PMID 31693920)
- [[monoethyl phthalate co-treated with mono-(2-ethylhexyl)phthalate co-treated with mono-isobutyl phthalate co-treated with monoisononylphthalate co-treated with mono-benzyl phthalate] affects steroid hormone secretion] which results in increased secretion of the compound, in Ovarian Follicle (PMID 31884101)
- [Heroin affects steroid metabolic process] which results in decreased abundance of the compound, in Liver (PMID 36502556)
- [isoliquiritigenin affects steroid metabolic process] which affects the abundance of the compound, in Ovarian Follicle (PMID 27773742)

Compound: Progesterone (MeSH D011374)
